Pathway: tetrahydrofolate interconversion
Organism: Chlorobium phaeovibrioides (strain DSM 265 / 1930) (Prosthecochloris vibrioformis (strain DSM 265))

Class: One-carbon metabolism

Member: Bifunctional protein FolD, gene folD (Cvib_0963), UniProt A4SER8, EC 1.5.1.5, 3.5.4.9
  (6R)-5,10-methylene-5,6,7,8-tetrahydrofolate + NADP(+) = (6R)-5,10-methenyltetrahydrofolate + NADPH [RHEA:22812]
  (6R)-5,10-methenyltetrahydrofolate + H2O = (6R)-10-formyltetrahydrofolate + H(+) [RHEA:23700]
  Evidence for the pathway: by sequence model
Member: Serine hydroxymethyltransferase, gene glyA (Cvib_1381), UniProt A4SFY3, EC 2.1.2.1
  (6R)-5,10-methylene-5,6,7,8-tetrahydrofolate + glycine + H2O = (6S)-5,6,7,8-tetrahydrofolate + L-serine [RHEA:15481]
  Cofactors: pyridoxal 5'-phosphate
  Location: Cytoplasm
  Function: Catalyzes the reversible interconversion of serine and glycine with tetrahydrofolate (THF) serving as the one-carbon carrier. This reaction serves as the major source of one-carbon groups required for the biosynthesis of purines, thymidylate, methionine, and other important biomolecules. Also exhibits THF-independent aldolase activity toward beta-hydroxyamino acids, producing glycine and aldehydes, via a retro-aldol mechanism.
  Evidence for the pathway: by sequence model
